One subsystem of iECSF_1327, a genome-scale metabolic model of Escherichia coli SE15: 22 reactions and 23 genes.

1. Alanyl-tRNA synthetase, EC 6.1.1.7
   L-Alanine + ATP + TRNA(Ala) => L-Alanyl-tRNA(Ala) + AMP + Diphosphate  (cytosol)
   Genes: ECSF_2490

2. Arginyl-tRNA synthetase, EC 6.1.1.19
   L-Arginine + ATP + TRNA(Arg) => AMP + L-Arginyl-tRNA(Arg) + Diphosphate  (cytosol)
   Genes: ECSF_1736

3. Aspartyl-tRNA synthetase, EC 6.1.1.12, 6.1.1.23
   L-Aspartate + ATP + TRNA(Asp) => AMP + L-Aspartyl-tRNA(Asp) + Diphosphate  (cytosol)
   Genes: ECSF_1726

4. Asparaginyl-tRNA synthetase, EC 6.1.1.22
   L-Asparagine + ATP + TRNA Asn => AMP + L-Asparaginyl-tRNA(Asn) + Diphosphate  (cytosol)
   Genes: ECSF_0851

5. Cysteinyl-tRNA synthetase, EC 6.1.1.16, 6.1.1.15
   ATP + L-Cysteine + TRNA(Cys) => AMP + L-Cysteinyl-tRNA(Cys) + Diphosphate  (cytosol)
   Genes: ECSF_0489

6. Glutaminyl-tRNA synthetase, EC 6.1.1.18
   ATP + L-Glutamine + TRNA(Gln) => AMP + L-Glutaminyl-tRNA(Gln) + Diphosphate  (cytosol)
   Genes: ECSF_0618

7. Glycyl-tRNA synthetase, EC 6.1.1.14
   ATP + Glycine + TRNA(Gly) => AMP + Glycyl-tRNA(Gly) + Diphosphate  (cytosol)
   Genes: ECSF_3393 and ECSF_3394

8. Histidyl-tRNA synthetase, EC 6.1.1.21
   ATP + L-Histidine + TRNA(His) => AMP + L-Histidyl-tRNA(His) + Diphosphate  (cytosol)
   Genes: ECSF_2358

9. Isoleucyl-tRNA synthetase, EC 6.1.1.5
   ATP + L-Isoleucine + TRNA(Ile) => AMP + L-Isoleucyl-tRNA(Ile) + Diphosphate  (cytosol)
   Genes: ECSF_0027

10. Leucyl-tRNA synthetase, EC 6.1.1.4
   ATP + L-Leucine + TRNA(Leu) => AMP + L-Leucyl-tRNA(Leu) + Diphosphate  (cytosol)
   Genes: ECSF_0582

11. Lysyl-tRNA synthetase, EC 6.1.1.6
   ATP + L-Lysine + TRNA(Lys) => AMP + L-Lysine-tRNA (Lys) + Diphosphate  (cytosol)
   Genes: ECSF_2685

12. Methionyl-tRNA synthetase, EC 6.1.1.10
   ATP + L-Methionine + TRNA(Met) => AMP + L-Methionyl-tRNA (Met) + Diphosphate  (cytosol)
   Genes: ECSF_1996

13. Methionyl-tRNA formyltransferase, EC 2.1.2.9
   10-Formyltetrahydrofolate + L-Methionyl-tRNA (Met) => N-Formylmethionyl-tRNA + H+ + 5,6,7,8-Tetrahydrofolate  (cytosol)
   Genes: ECSF_3112

14. Phenylalanyl-tRNA synthetase, EC 6.1.1.20
   ATP + L-Phenylalanine + TRNA(Phe) => AMP + L-Phenylalanyl-tRNA(Phe) + Diphosphate  (cytosol)
   Genes: ECSF_1574 and ECSF_1575

15. Prolyl-tRNA synthetase, EC 6.1.1.15
   ATP + L-Proline + TRNA(Pro) => AMP + Diphosphate + L-Prolyl-tRNA(Pro)  (cytosol)
   Genes: ECSF_0210

16. Seryl-tRNA synthetase, EC 6.1.1.11
   ATP + L-Serine + TRNA(Ser) => AMP + Diphosphate + L-Seryl-tRNA(Ser)  (cytosol)
   Genes: ECSF_0817

17. Seryl-tRNA synthetase (selenocystein), EC 6.1.1.11
   ATP + L-Serine + TRNA(SeCys) => AMP + Diphosphate + L-Seryl-tRNA(Sec)  (cytosol)
   Genes: ECSF_0817

18. Selenocysteine synthase, EC 2.9.1.1
   Selenophosphate + L-Seryl-tRNA(Sec) => H+ + Phosphate + L-Selenocysteinyl-tRNA(Sec)  (cytosol)
   Genes: ECSF_3427

19. Tryptophanyl-tRNA synthetase, EC 6.1.1.2
   ATP + TRNA(Trp) + L-Tryptophan => AMP + Diphosphate + L-Tryptophanyl-tRNA(Trp)  (cytosol)
   Genes: ECSF_3205

20. Threonyl-tRNA synthetase, EC 6.1.1.3
   ATP + L-Threonine + TRNA(Thr) => AMP + Diphosphate + L-Threonyl-tRNA(Thr)  (cytosol)
   Genes: ECSF_1579

21. Tyrosyl-tRNA synthetase, EC 6.1.1.1
   ATP + TRNA(Tyr) + L-Tyrosine => AMP + Diphosphate + L-Tyrosyl-tRNA(Tyr)  (cytosol)
   Genes: ECSF_1500

22. Valyl-tRNA synthetase, EC 6.1.1.9
   ATP + TRNA(Val) + L-Valine => AMP + Diphosphate + L-Valyl-tRNA(Val)  (cytosol)
   Genes: ECSF_4146

Genes: ECSF_2490, ECSF_1736, ECSF_1726, ECSF_0851, ECSF_0489, ECSF_3112, ECSF_0618, ECSF_3393, ECSF_3394, ECSF_2358, ECSF_0027, ECSF_0582, ECSF_2685, ECSF_1996, ECSF_1574, ECSF_1575, ECSF_0210, ECSF_3427, ECSF_0817, ECSF_3205, ECSF_1579, ECSF_1500, ECSF_4146

Subsystem: tRNA Charging